Pathway figure: Protein–protein interaction map of the upstream regulators that significantly altered after the exposure to V
Paper: Vernonia amygdalina Leaf Extract Induces Apoptosis in HeLa Cells: A Metabolomics and Proteomics Study. Pawitrabhorn Samutrtai, et al. Pharmaceuticals (Basel). 2024 Aug;17(8). PMC11360076, F4
Text mining of the figure suggests these Homo sapiens genes: CGA, PRL, ADAM10, ADORA2A, TRAF7, MYO1B, DCX, PLAUR, UBA1, CUL4B, WTAP, LARP1, FMR1, RGS2, FUS, PRAME, TRAPPC1, CHTOP, HELLS, NUP133, RCN3, EP400, RAD51, MYCN, CYP27B1, HTT, PTEN, STK11, NRAS, MAP2K5, FOS, PIK3R1, MAP3K12, SGPP2, SPNS2, CLPP, SCAP, COL18A1, ALDH3A2, HNF4A, ALDH2, ZFHX3, MLXIPL, GSR, ARNT, SELENOW, XBP1, SLC2A3, RBM47, CD3D, ARNT2, STAT4, LDLRAP1, IL15, ATF4, GSTA1, SELL, TRIM2, UCP1, HSF2, RNF5, OVOL2, TSPO, TPP2

Caption: The protein–protein interaction map of the upstream regulators that significantly altered after the exposure to V. amygdalina leaf extract interaction prediction. The proteins functioning in GO biological processes are highlighted according to each process, i.e., GO:0042981 (regulation of apoptotic process) in dark green, GO:0010941 (regulation of cell death) in blue, GO:0010942 (positive regulation of cell death) in light green, GO:0043068 (positive regulation of programed cell death) in yellow, GO:2001233 (regulation of apoptotic signaling pathway) in red, and GO:0043065 (positive regulation of apoptotic process) in pink. The upstream protein regulators that were involved with all cell death and apoptosis pathways were PTEN, XBP1, and ADORA2A
